Organism: Homo sapiens
Assembly: Heterotetramer

Components:
1. RBX1 (E3 ubiquitin-protein ligase RBX1, UniProt P62877), 1 copy
2. CUL4A (Cullin-4A, UniProt Q13619), 1 copy
3. DDB1 (DNA damage-binding protein 1, UniProt Q16531), 1 copy
4. CRBN (Protein cereblon, UniProt Q96SW2), 1 copy

EC: 2.3.2.27
Reactome: R-HSA-5655461
ChEMBL targets: CHEMBL3833061
Evidence: biological system reconstruction evidence based on inference from background scientific knowledge used in manual assertion (ECO:0005547)
References: PMID 35101445, PMID 34553266, PMID 25108355

Complex: CRL4-CRBN E3 ubiquitin ligase complex, CUL4A variant
Complex Portal accession: CPX-2759
Also called: Cul4-Rbx1-DDB1-Cereblon E3 ubiquitin ligase complex; CRL4(CRBN)

E3 ubiquitin ligase which catalyzes the transfer of ubiquitin from an E2 enzyme to a substrate bound to a substrate receptor CRBN. The complex is active in a wide range of biological functions, including ion channel regulation, cancer development and biological regulation, immune regulation, energy metabolism regulation through the ubiquitination and subsequent proteasomal degradation of a range of target proteins. Target of thalidomide, lenalidomide and pomalidomide, therapeutically important drugs for multiple myeloma and other B-cell malignancies.

Properties: The cullin protein (CUL4A/B) acts as an assembly factor that provides a scaffold for assembly of a RING box-domain protein (RBX1), the adaptor protein (DDB1) and a substrate receptor known as a DCAFs (DDB1 and Cullin4-Associated Factor) recruited by DDB1 which in turn recognize specific substrate proteins for ubiquitination. DDB1 uses one of its three beta-propeller domains to anchor to the N-terminal region of CUL4 whilst the other two form an interwoven double-propeller U-shaped fold which provide a binding surface for DCAF proteins.

Gene Ontology: Cul4A-RING E3 ubiquitin ligase complex (GO:0031464); ubiquitin binding (GO:0043130); ubiquitin protein ligase activity (GO:0061630)